An enzyme

[Reaction]
ATP + (3R)-3-methyl-D-ornithine + L-lysine = ADP + phosphate + N6-[(3R)-3-methyl-D-ornithinyl]-L-lysine

[Reactions in KEGG]
L-Lysine + (2R,3R)-3-Methylornithine + ATP <=> (2R,3R)-3-Methylornithinyl-N6-lysine + Products of ATP breakdown (R10011)

[Substrates]
ATP; (3R)-3-methyl-D-ornithine; L-lysine

[Products]
ADP; phosphate; N6-[(3R)-3-methyl-D-ornithinyl]-L-lysine

[Pathways]
Lysine biosynthesis (map00300)
Metabolic pathways (map01100)
Microbial metabolism in diverse environments (map01120)

This enzyme is 3-methyl-D-ornithine---L-lysine ligase.
EC 6.3.2.59
Class: Ligases > Forming carbon-nitrogen bonds > Acid-D-amino-acid ligases (peptide synthases)
Systematic name: (3R)-3-methyl-D-ornithine:L-lysine gamma-ligase (ADP-forming)
Also called: N6-[(2R,3R)-3-methylornithyl]-L-lysine synthase; 3-methylornithine---L-lysine ligase; pylC (gene name)

[Comment]
The enzyme participates in the biosynthesis of L-pyrrolysine, a naturally occurring, genetically coded amino acid found in some methanogenic archaea and a few bacterial species. L-pyrrolysine is present in several methyltransferases that are involved in methyl transfer from methylated amine compounds to coenzyme M.

[Orthologs]
3-methylornithine--L-lysine ligase (pylC, K16181)

[History]
EC 6.3.2.59 created 2021

[References]
Gaston MA et al. The complete biosynthesis of the genetically encoded amino acid pyrrolysine from lysine. Nature 471:647-50 (2011) PMID:21455182
Cellitti SE et al. D-Ornithine coopts pyrrolysine biosynthesis to make and insert pyrroline-carboxy-lysine. Nat Chem Biol 7:528-30 (2011) PMID:21525873
Quitterer F et al. Biosynthesis of the 22nd genetically encoded amino acid pyrrolysine: structure and reaction mechanism of PylC at 1.5A resolution. J Mol Biol 424:270-82 (2012) PMID:22985965
